Candidate Homo sapiens genes, from OCR of the figure and alias matching: PCSK9, LDLR, MTOR, FGFR1, FGF21, MED13, FSTL1

Caption: Underlying upstream and downstream mechanisms of cardiokines that mediate the heart-to-adipose tissue communication. Under physiological conditions, cardiomyocytes are the primary source of cardiokines, including the cardiomyocyte-derived ANP and BNP. Autophagy and cardiac corin regulators ANP synthesis and secretion in cardiomyocytes. When exposed to cold temperatures, ANP down-regulates LDL metabolism by decreasing adipocyte LDLR through the PCSK1 pathway. Meanwhile, cardiomyocyte-derived BNP increases mTORC1 expression and promotes the phosphorylation of S6K1 and S6 through the PKG/p-PKG signaling pathway. While in pathological conditions, cardiokines are derived from cardiomyocytes, cardiac fibroblasts and endothelial cells. EC-mediated miR-409-3p inhibits PLGF expression and angiogenesis in BAT through ZEB1 and MAP4K3 activation. Fibroblast-mediated miR-21-3p suppresses the FGFR1 in adipocytes and impairs the combination of FGF21-FGFR1 through direct binding with FGFR1 mRNA. In addition, the cardiomyocyte-derived FSTL1 inhibits the phosphorylation of PPARγ through the integrin β1-FAK/ERK signaling by the N-glycosylation of FSTL1 in the N142 site. Cardiomyocyte-derived miR-208a decreases MED13 expression by inhibiting MED13 mRNA translation through miR-208a-MED13 mRNA combination
Paper: Cardiac-to-adipose axis in metabolic homeostasis and diseases: special instructions from the heart. Songling Tang, et al. Cell Biosci. 2023;13(12):161. PMC10476430, F2
Pathway figure: Underlying upstream and downstream mechanisms of cardiokines that mediate the heart-to-adipose tissue communication
